Regulon: MalR3 regulon
Organism: Lactobacillus brevis ATCC 367
Source: RegPrecise 3
Regulator type: Transcription factor
Regulation mode: repressor
Size: 3 genes in 2 operons
Method: comparative genomics reconstruction; positions are relative to the first gene's start codon
Biological process: Maltose utilization; Maltodextrin utilization
Effector: Maltose
Regulator family: LacI
Regulator locus tag: LVIS_2178
Regulog: MalR3 - Lactobacillaceae

Regulated operons:
Operon malT2-nplT
  Site: TTACACAAACGTTTGCTTTT at -106 (score 5.5)
  malT2 (LVIS_2179): Predicted maltose/maltodextrin permease
  nplT (LVIS_2180): Neopullulanase (EC 3.2.1.135)
Operon malR3
  Site: AAAAGCAAACGTTTGTGTAA at -108 (score 5.5)
  malR3 (LVIS_2178): Predicted maltodextrin utilization transcriptional regulator MalR3, LacI family
